MNXR95888: Proteolysis of apoC-Lys-btn

Reaction: biocytin (MNXM2981) + apocarboxylase (no Lys residue) = [propionyl-CoA:carbon-dioxide ligase (ADP-forming)] (MNXM728980) + H2O (WATER)
Mass and charge balanced.
Compounds:
- biocytin (MNXM2981; chebi:195545), C16H28N4O4S, charge 0, SMILES [NH3+][C@@H](CCCCNC(=O)CCCC[C@@H]1SC[C@@H]2NC(=O)N[C@@H]21)C(=O)[O-]
- apocarboxylase (no Lys residue) (named as in the source reaction)
- [propionyl-CoA:carbon-dioxide ligase (ADP-forming)] (MNXM728980; metacycM:Propionyl-CoA-CO2-ligases), C17H27N5O4S*2, charge 0, SMILES [*]NC(=O)[C@H](CCCCNC(=O)CCCC[C@@H]1SCC2NC(=O)NC21)NC([*])=O
- H2O (WATER; mnx:WATER), H2O, charge 0, SMILES [H]O[H]

The same reaction in each source database:
- BiGG APOC_LYS_BTNP (Proteolysis of apoC-Lys-btn): Apocarboxlase (no lys residue) + Biocyt c = H2O H2O + Holocarboxylase (biotin covalent bound to Lys residue of apoC)
- BiGG APOC_LYS_BTNPm (Proteolysis of apoC-Lys-btn, mitochondrial): Apocarboxlase (no lys residue) + Biocyt c = H2O H2O + Holocarboxylase (biotin covalent bound to Lys residue of apoC)
